Simvastatin
Canis lupus familiaris, Comparative Toxicogenomics Database, MeSH D019821

Simvastatin results in decreased expression of mRNA:
- NOS3 (PMID 11087217)

Simvastatin results in increased expression of protein:
- NOS3 (PMID 11087217)
